Molybdopterin biosynthesis in Rhizobium meliloti (strain 1021) (Ensifer meliloti) (Sinorhizobium meliloti)

Class: Cofactor biosynthesis

Member: GTP 3',8-cyclase, gene moaA (R01864), UniProt Q92PB4, EC 4.1.99.22
  GTP + AH2 + S-adenosyl-L-methionine = (8S)-3',8-cyclo-7,8-dihydroguanosine 5'-triphosphate + 5'-deoxyadenosine + L-methionine + A + H(+) [RHEA:49576]
  Cofactors: [4Fe-4S] cluster
  Function: Catalyzes the cyclization of GTP to (8S)-3',8-cyclo-7,8-dihydroguanosine 5'-triphosphate.
  Evidence for the pathway: by sequence model
Member: Cyclic pyranopterin monophosphate synthase, gene moaC (R01662), UniProt Q92PR8, EC 4.6.1.17
  (8S)-3',8-cyclo-7,8-dihydroguanosine 5'-triphosphate = cyclic pyranopterin phosphate + diphosphate [RHEA:49580]
  Function: Catalyzes the conversion of (8S)-3',8-cyclo-7,8-dihydroguanosine 5'-triphosphate to cyclic pyranopterin monophosphate (cPMP).
  Evidence for the pathway: by sequence model
Member: Molybdopterin synthase catalytic subunit, gene moaE (R01168), UniProt Q92QX5, EC 2.8.1.12
  2 [molybdopterin-synthase sulfur-carrier protein]-C-terminal-Gly-aminoethanethioate + cyclic pyranopterin phosphate + H2O = molybdopterin + 2 [molybdopterin-synthase sulfur-carrier protein]-C-terminal Gly-Gly + 2 H(+) [RHEA:26333]
